3-Hydroxy-5-methyl-1-naphthoate (cpd31364) in ModelSEED biochemistry

formula C12H9O3, charge -1, mass 202.063; SMILES Cc1cccc2c(C(=O)[O-])cc(O)cc12; InChIKey XHCQZAMDSPGKMT-UHFFFAOYSA-M

Synonyms: 3-hydroxy-5-methyl-1-naphthalenecarboxylate; 3-hydroxy-5-methyl-1-naphthoic acid

KEGG C20805; MetaCyc CPD-16515; ChEBI 78252

Formed in:
- NADPH + O2 + H+ + 5-Methyl-1-naphthoate => H2O + NADP + 3-Hydroxy-5-methyl-1-naphthoate (rxn40459, EC 1.14.13.189)
Consumed in:
- S-Adenosyl-L-methionine + 3-Hydroxy-5-methyl-1-naphthoate <=> S-Adenosyl-homocysteine + H+ + 3-methoxy-5-methyl-1-naphthoate (rxn44794, EC 2.1.1.302)